IL6

Organism: Homo sapiens
Source: NetPath (Pathway Commons 12)

Steps (the source gives no order; links and order are inferred where one step's product is used by another):

1. Transport
Moves between compartments (not named in the source): MAP3K7
PMID: 15764709
Next: step 2

2. Phosphorylation
Reaction: MAP2K6 => MAP2K6 {phosphorylated} [Nucleus]
Catalysed by: MAP3K7
PMID: 15764709

3. Transport
Moves between compartments (not named in the source): MAPK14
PMID: 15917303
Next: step 4

4. Phosphorylation
Reaction: MAPK14 => MAPK14 {O4'-phospho-L-tyrosine at 182, O-phospho-L-threonine at 180} [Nucleus]

5. Transport
Moves between compartments (not named in the source): STAT3
PMID: 7701321, 7512451

6. Binding
Participants: IL6ST
PMID: 8511589, 12829785, 16774741, 15895091, 16254248, 7744001, 15722452

7. Binding
Participants: STAT3, DAXX
PMID: 16331268

8. Transport
Moves between compartments (not named in the source): IL6ST
PMID: 18519587

9. Binding
Participants: IL6ST, IL6:IL6R [plasma membrane]
Where:
  IL6:IL6R = complex of IL6, IL6R
PMID: 2261637, 12829785, 15722452, 9694899, 2788034, 15895091, 9295319, 11412113, 10427501

10. Binding
Participants: IL6R, IL6
PMID: 9118960, 8325898, 12829785, 9694899, 14557255, 11412113, 8635575, 16972794, 7893704, 15722452

11. Binding
Participants: STAT3, PIAS3
PMID: 19569236

12. Binding
Participants: IL6ST, SOCS3
PMID: 10777583, 12403768

13. Binding
Participants: SHC1, ERBB2
PMID: 9590694

14. Binding
Participants: FOS, TCF1 (HNF1A)
PMID: 11134330

15. Binding
Participants: CEBPB, STAT3
PMID: 11134330

16. Binding
Participants: STAT3, TCF1 (HNF1A)
PMID: 11134330

17. Binding
Participants: IL6R
PMID: 12633863, 8702737, 12461182

18. Binding
Participants: NLK, STAT3:MAP3K7
Where:
  STAT3:MAP3K7 = complex of STAT3, MAP3K7
PMID: 15764709

19. Binding
Participants: STAT3, STAT1
PMID: 9794795

20. Binding
Participants: SOCS3, PTPN11
PMID: 10777583, 12403768

21. Binding
Participants: CREBBP:NCOA1 [cytoplasm], STAT3
Where:
  CREBBP:NCOA1 = complex of CREBBP, NCOA1
PMID: 16414977, 11773079

22. Binding
Participants: STAT3, NCOA1
PMID: 15530426, 11773079

23. Binding
Participants: IL6ST:IL6:IL6R, IL6ST:IL6:IL6R
Takes place in: plasma membrane
Where:
  IL6ST:IL6:IL6R = complex of IL6ST, IL6, IL6R
PMID: 2261637, 12829785, 2788034

24. Binding
Participants: STAT3, IL6ST:PTPN11 [cytoplasm]
Where:
  IL6ST:PTPN11 = complex of IL6ST, PTPN11
PMID: 12040451

25. Binding
Participants: STAT3, PTPN11
PMID: 12040451

26. Binding
Participants: AR, NCOA1
PMID: 12163482

27. Transport
Moves between compartments (not named in the source): STAT1
PMID: 7701321

28. Binding
Participants: IL6ST, ERBB2
PMID: 9590694

29. Binding
Participants: HSP90AA1, STAT3
PMID: 12559950

30. Binding
Participants: MAP2K4, PRKCD
PMID: 11335711

31. Binding
Participants: GRB2, PTPN11
PMID: 8978300, 15010462, 9815779

32. Binding
Participants: GAB2, GRB2
PMID: 15010462

33. Binding
Participants: GAB1, GRB2
PMID: 15010462

34. Binding
Participants: PTK2B, PTPN11
PMID: 10880513

35. Binding
Participants: JAK1, PIK3R1:PIK3R2 [cytoplasm]
Where:
  PIK3R1:PIK3R2 = complex of PIK3R1, PIK3R2
PMID: 15021914

36. Binding
Participants: STAT3, PIK3R1:PIK3R2 [cytoplasm]
PMID: 15021914

37. Binding
Participants: NFKB1, CEBPB
PMID: 11160296

38. Binding
Participants: JAK1, IL6ST
PMID: 8272873, 8272872, 7896787, 11742534

39. Binding
Participants: JAK2, IL6ST
PMID: 8174677, 8272873, 7896787

40. Binding
Participants: IL6ST, STAT3:PRKCD [cytoplasm]
Where:
  STAT3:PRKCD = complex of STAT3, PRKCD
PMID: 12361954

41. Binding
Participants: STAT3, PRKCD
PMID: 11335711, 10446219

42. Binding
Participants: BTK, IL6ST
PMID: 7530500

43. Binding
Participants: SHC1, ERBB3
PMID: 9590694

44. Binding
Participants: STAT3, JUN
PMID: 11356008, 11134330, 10490649

45. Binding
Participants: STAT3, FOS
PMID: 11134330, 11356008

46. Binding
Participants: STAT3, AR
PMID: 10786674

47. Binding
Participants: IL6ST, CDK9
PMID: 12386808

48. Binding
Participants: RAC1, VAV1
PMID: 10727406

49. Binding
Participants: STAT1, IL6ST
PMID: 8662795, 8662591

50. Binding
Participants: STAT3
PMID: 9794795, 1640717, 8140422, 8662591

51. Binding
Participants: STAT1
PMID: 9794795, 8662591

52. Binding
Participants: PIK3R1:PIK3R2, GAB1:PTPN11
Takes place in: cytoplasm
Where:
  GAB1:PTPN11 = complex of GAB1, PTPN11
PMID: 9632795

53. Binding
Participants: GAB1, PIK3R1:PIK3R2 [cytoplasm]
PMID: 9632795

54. Binding
Participants: GAB1, PTPN11
PMID: 9632795, 15010462

55. Binding
Participants: IL6ST, PTPN11
PMID: 10777583, 10764798, 9632795, 9815779, 8978300

56. Binding
Participants: VAV1, GRB2
PMID: 9013873

57. Binding
Participants: MAPK1, VAV1
PMID: 9013873

58. Binding
Participants: IL6ST, VAV1
PMID: 9013873

59. Binding
Participants: SHC1, SOS1
PMID: 9278309

60. Binding
Participants: HRAS, PIK3R1:PIK3R2 [cytoplasm]
PMID: 15021914

61. Binding
Participants: GAB2, PTPN11
PMID: 15010462

62. Binding
Participants: NLK, STAT3
PMID: 15764709

63. Binding
Participants: MAP3K7, STAT3
PMID: 15764709

64. Binding
Participants: STAT3, HDAC1
PMID: 16285960

65. Binding
Participants: IL6ST, STAT3
PMID: 8272872, 8662795, 8662591

66. Binding
Participants: TYK2, PTPN11
PMID: 9794795

67. Binding
Participants: JAK2, PTPN11
PMID: 9794795

68. Binding
Participants: JAK1, PTPN11
PMID: 9794795

69. Binding
Participants: IL6ST, GRB2
PMID: 7963520, 9013873

70. Binding
Participants: IL6ST, SHC1
PMID: 7963520, 9126968

71. Binding
Participants: SHC1, GRB2
PMID: 7963520, 8617307, 8978300, 9126968

72. Binding
Participants: CBL, PTPN11
PMID: 18519587

73. Binding
Participants: MAPK3, STAT3
PMID: 11780390

74. Binding
Participants: GRB2, SOS1
PMID: 9815779

75. Binding
Participants: TEC, IL6ST
PMID: 7530500

76. Binding
Participants: FES, IL6ST
PMID: 7538109

77. Binding
Participants: PTPN11, SIRPA
PMID: 18450421

78. Transport
Moves between compartments (not named in the source): NFKB1
PMID: 12960348

79. Binding
Participants: TEC, PIK3R1:PIK3R2 [cytoplasm]
PMID: 9178903

80. Binding
Participants: TEC, JAK2
PMID: 9178903

81. Binding
Participants: TEC, JAK1
PMID: 9178903

82. Binding
Participants: SHC1, JAK2
PMID: 9126968

83. Binding
Participants: IL6ST, LYN
PMID: 9406996

84. Binding
Participants: IL6ST, HCK
PMID: 9406996

85. Transport
Moves between compartments (not named in the source): SGK (SGK1)
PMID: 15917303

86. Transport
Moves between compartments (not named in the source): STAT3
PMID: 16407171

87. Phosphorylation
Reaction: VAV1 => VAV1 {phosphorylated}

88. Phosphorylation
Reaction: LYN => LYN {phosphorylated} [cytoplasm]

89. Phosphorylation
Reaction: JAK2 => JAK2 {phosphorylated}
Catalysed by: JAK2
PMID: 8939963

90. Phosphorylation
Reaction: PTPN11 => PTPN11 {phosphorylated}

91. Phosphorylation
Reaction: CBL => CBL {phosphorylated} [cytoplasm]

92. Protein cleavage
Reaction: IL6ST => IL6ST [cytoplasm]

93. Phosphorylation
Reaction: FES => FES {phosphorylated}

94. Phosphorylation
Reaction: MAP2K4 => MAP2K4 {phosphorylated} [cytoplasm]

95. Phosphorylation
Reaction: GSK3B => GSK3B {O-phospho-L-serine at 9} [cytoplasm]

96. Phosphorylation
Reaction: PXN => PXN {phosphorylated} [cytoplasm]

97. Phosphorylation
Reaction: ERBB2 => ERBB2 {phosphorylated} [cytoplasm]
Catalysed by: ERBB2
PMID: 9590694

98. Phosphorylation
Reaction: IL6ST => IL6ST {phosphorylated}
Catalysed by: JAK2
PMID: 7812050, 9278309

99. Phosphorylation
Reaction: HRAS => HRAS {phosphorylated}

100. Phosphorylation
Reaction: HSPB1 => HSPB1 {phosphorylated} [cytoplasm]

101. Phosphorylation
Reaction: FOXO3 => FOXO3 {phosphorylated}

102. Phosphorylation
Reaction: RB1 => RB1 {phosphorylated} [Nucleus]

103. Phosphorylation
Reaction: SHC1 => SHC1 {phosphorylated}

104. Phosphorylation
Reaction: STAT3 => STAT3 {phosphorylated} [cytoplasm]

105. Phosphorylation
Reaction: PLCG1 => PLCG1 {phosphorylated}

106. Phosphorylation
Reaction: EIF2A => EIF2A {phosphorylated} [cytoplasm]

107. Phosphorylation
Reaction: NFKBIA => NFKBIA {phosphorylated} [cytoplasm]

108. Phosphorylation
Reaction: SOCS3 => SOCS3 {phosphorylated} [cytoplasm]

109. Phosphorylation
Reaction: MAP2K1 => MAP2K1 {phosphorylated} [cytoplasm]

110. Phosphorylation
Reaction: CD40 => CD40 {phosphorylated} [plasma membrane]

111. Acetylation
Reaction: STAT3 => STAT3 {n-acetyl-lysine at 49, n-acetyl-lysine at 87} [Nucleus]
Catalysed by: EP300
PMID: 16285960

112. Phosphorylation
Reaction: BMX => BMX {phosphorylated} [cytoplasm]

113. Phosphorylation
Reaction: PIK3R2 => PIK3R2 {phosphorylated} [cytoplasm]

114. Phosphorylation
Reaction: FGR => FGR {phosphorylated} [cytoplasm]

115. Phosphorylation
Reaction: GAB1 => GAB1 {phosphorylated}

116. Phosphorylation
Reaction: STAT5B => STAT5B {phosphorylated} [cytoplasm]

117. Phosphorylation
Reaction: SOS1 => SOS1 {phosphorylated} [cytoplasm]

118. Phosphorylation
Reaction: JAK1 => JAK1 {phosphorylated}
Catalysed by: JAK1
PMID: 8939963

119. Phosphorylation
Reaction: TEC => TEC {phosphorylated} [cytoplasm]

120. Phosphorylation
Reaction: RPS6KB1 => RPS6KB1 {O-phospho-L-threonine at 390} [cytoplasm]

121. Phosphorylation
Reaction: MAP3K4 => MAP3K4 {phosphorylated} [cytoplasm]

122. Phosphorylation
Reaction: AKT1 => AKT1 {O-phospho-L-serine at 473} [cytoplasm]

123. Phosphorylation
Reaction: JAK2 => JAK2 {phosphorylated} [cytoplasm]

124. Phosphorylation
Reaction: HCK => HCK {phosphorylated} [cytoplasm]

125. Phosphorylation
Reaction: BAD => BAD {O-phospho-L-serine at 99} [cytoplasm]

126. Phosphorylation
Reaction: MAPK3 => MAPK3 {phosphorylated}

127. Phosphorylation
Reaction: PTK2 => PTK2 {phosphorylated} [cytoplasm]

128. Phosphorylation
Reaction: PIK3R1 => PIK3R1 {phosphorylated} [cytoplasm]

129. Phosphorylation
Reaction: INPP5D => INPP5D {phosphorylated} [cytoplasm]

130. Phosphorylation
Reaction: TYK2 => TYK2 {phosphorylated}
Catalysed by: TYK2
PMID: 8939963

131. Phosphorylation
Reaction: EIF4E => EIF4E {O-phospho-L-serine at 209} [cytoplasm]

132. Phosphorylation
Reaction: BTK => BTK {phosphorylated} [cytoplasm]
Catalysed by: JAK1
PMID: 7530500, 9178903

133. Phosphorylation
Reaction: EIF4EBP1 => EIF4EBP1 {phosphorylated} [cytoplasm]

134. Phosphorylation
Reaction: FOXO1 => FOXO1 {phosphorylated} [cytoplasm]

135. Phosphorylation
Reaction: ERBB3 => ERBB3 {phosphorylated} [cytoplasm]

136. Phosphorylation
Reaction: NLK => NLK {phosphorylated} [Nucleus]
Catalysed by: NLK
PMID: 15764709

137. Ubiquitination
Reaction: IL6ST => IL6ST {ubiquitinated lysine} [cytoplasm]

138. Phosphorylation
Reaction: MAPK1 => MAPK1 {phosphorylated}

139. Phosphorylation
Reaction: JUN => JUN {O-phospho-L-serine at 63} [Nucleus]

140. Phosphorylation
Reaction: RPS6KA2 => RPS6KA2 {phosphorylated}

141. Phosphorylation
Reaction: MLLT7 (FOXO4) => MLLT7 (FOXO4) {phosphorylated}

142. Phosphorylation
Reaction: STAT5A => STAT5A {phosphorylated} [cytoplasm]

143. Phosphorylation
Reaction: STAT3 => STAT3 {O-phospho-L-serine at 727} [cytoplasm]
Catalysed by: PRKCD
PMID: 10446219

144. Phosphorylation
Reaction: STAT1 => STAT1 {phosphorylated}

145. Phosphorylation
Reaction: HCK => HCK {phosphorylated}
Catalysed by: HCK
PMID: 8939963

146. Phosphorylation
Reaction: SGK1 => SGK1 {O-phospho-L-threonine at 256, O-phospho-L-serine at 78} [cytoplasm]

147. Phosphorylation
Reaction: JAK1 => JAK1 {phosphorylated} [cytoplasm]

148. Phosphorylation
Reaction: GAB2 => GAB2 {phosphorylated} [cytoplasm]

149. Phosphorylation
Reaction: FYN => FYN {phosphorylated} [cytoplasm]

150. Phosphorylation
Reaction: MAPT => MAPT {phosphorylated} [cytoplasm]
Catalysed by: CDK5
PMID: 15051507

151. Phosphorylation
Reaction: INPPL1 => INPPL1 {phosphorylated} [cytoplasm]

152. Phosphorylation
Reaction: MAPK8 => MAPK8 {phosphorylated} [cytoplasm]

153. Phosphorylation
Reaction: HNRNPA1 => HNRNPA1 {phosphorylated} [Nucleus]

154. Phosphorylation
Reaction: MAP2K2 => MAP2K2 {phosphorylated} [cytoplasm]

155. Phosphorylation
Reaction: NCOA1 => NCOA1 {O-phospho-L-threonine at 1179, O-phospho-L-serine at 1185} [cytoplasm]

Members (85): AKT1, AR, BAD, BMX, BTK, CBL, CD40, CDK5, CDK9, CEBPB, CREBBP, DAXX, EIF2A, EIF4E, EIF4EBP1, EP300, ERBB2, ERBB3, FES, FGR, FOS, FOXO1, FOXO3, FOXO4, FYN, GAB1, GAB2, GRB2, GSK3B, HCK, HDAC1, HNF1A, HNRNPA1, HRAS, HSP90AA1, HSPB1, IL6, IL6R, IL6ST, INPP5D, INPPL1, JAK1, JAK2, JUN, LYN, MAP2K1, MAP2K2, MAP2K4, MAP2K6, MAP3K4, MAP3K7, MAPK1, MAPK14, MAPK3, MAPK8, MAPT, NCOA1, NFKB1, NFKBIA, NLK, PIAS3, PIK3R1, PIK3R2, PLCG1, PRKCD, PTK2, PTK2B, PTPN11, PXN, RAC1, RB1, RPS6KA2, RPS6KB1, SGK1, SHC1, SIRPA, SOCS3, SOS1, STAT1, STAT3, STAT5A, STAT5B, TEC, TYK2, VAV1